L-methionine biosynthesis via salvage pathway in Staphylococcus aureus (strain USA300 / TCH1516)

Class: Amino-acid biosynthesis

Sub-pathway: S-methyl-5-thio-alpha-D-ribose 1-phosphate from S-methyl-5'-thioadenosine (hydrolase route)
Step 1 of 2: 5'-methylthioadenosine/S-adenosylhomocysteine nucleosidase, gene mtnN (USA300HOU_1600), UniProt A8Z4D8, EC 3.2.2.9
  S-adenosyl-L-homocysteine + H2O = S-(5-deoxy-D-ribos-5-yl)-L-homocysteine + adenine [RHEA:17805]
  S-methyl-5'-thioadenosine + H2O = 5-(methylsulfanyl)-D-ribose + adenine [RHEA:13617]
  5'-deoxyadenosine + H2O => 5-deoxy-D-ribose + adenine [RHEA:29859]
  Evidence for the pathway: by sequence model
